Pathway figure: IL-1R/C3aR signaling regulates synaptic pruning in the prefrontal cortex of depression
Paper: IL-1R/C3aR signaling regulates synaptic pruning in the prefrontal cortex of depression. Man-Man Zhang, et al. Cell Biosci. 2022;12:90. PMC9205119, F10
Text mining of the figure suggests these Mus musculus genes: Ve, C3, Stat3

Caption: Schematic diagram shows that the activation of astrocyte IL-1R/NF-κB/C3 signaling and microglial C3aR/APT2/DHHC7 palmitoylation mediates the pathophysiology of depression. Complement C3 is over-expressed by astrocyte IL-1R/NF-κB/C3 pathway in response to stress. Astrocyte-neuron crosstalk mediates through the release of complement C3 from astrocyte and the localization of C3 with neurons. Astrocyte-microglia crosstalk mediates through C3-C3aR chemotaxis. Microglia-neuron crosstalk acts through APT2/DHHC7 mediated C3aR-STAT3 activation and synaptic pruning
